# chlorophyllide-a:phytyl-diphosphate phytyltransferase
KEGG reaction R06284

Equation
Chlorophyllide + Phytyl diphosphate <=> Chlorophyll a + Diphosphate

Compounds
Diphosphate (C00013, H4P2O7)
Chlorophyllide (C02139, C35H34MgN4O5)
Chlorophyll a (C05306, C55H72MgN4O5)
Phytyl diphosphate (C05427, C20H42O7P2)

Substrate-product pairs
Chlorophyllide / Chlorophyll a (RC00020)

Pathways
Porphyrin metabolism (map00860)
Metabolic pathways (map01100)
Biosynthesis of secondary metabolites (map01110)

Enzymes
chlorophyll synthase (EC 2.5.1.62)

Orthologs
chlorophyll/bacteriochlorophyll a synthase (chlG, bchG, K04040): Arabidopsis G4

Cross-references
RHEA: 17320
